Organism: Rattus norvegicus
Source: CORUM
Purification: pull down
Reference: PMID 15802564

Subunits (3):
- Nbr1 (NBR1, autophagy cargo receptor): Next to BRCA1 gene 1 protein 
- Sqstm1 (sequestosome 1): Sequestosome-1
- Trim55 (tripartite motif-containing 55): Tripartite motif-containing protein 55

Complex: Nbr1-Sqstm1-Trim55 complex
br1, p62, and MuRF2 proteins interacted in successive pairs in vitro and could be precipitated in a large complex from muscle tissue extracts, demonstrating their association in vivo.
Functions: muscle organ development
